Ortholog: phosphopentomutase
KEGG ortholog K01839
Symbol: deoB
EC: 5.4.2.7

[Reactions catalysed]
alpha-D-Ribose 1-phosphate <=> D-Ribose 5-phosphate (R01057)
2-Deoxy-D-ribose 1-phosphate <=> 2-Deoxy-D-ribose 5-phosphate (R02749)

[Pathways]
Pentose phosphate pathway (map00030)
Purine metabolism (map00230)
Metabolic pathways (map01100)

[Functional classification]
Enzymes > 5. Isomerases > 5.4  Intramolecular transferases > 5.4.2  Phosphotransferases (phosphomutases) > 5.4.2.7  phosphopentomutase

[Genes in model organisms]
Escherichia coli K-12 MG1655: yhfW, deoB
Bacillus subtilis subsp. subtilis 168: drm

[Cross-references]
COG: COG1015
GO: 0008973

[References]
Hammer-Jespersen K and Munch-Petersen A. Phosphodeoxyribomutase from Escherichia coli. Purification and some properties. Eur J Biochem 17:397-407 (1970) PMID:4992818
